Organism: Homo sapiens

Regulation collected from pathway and interaction resources:
1. MYOD1 (Myoblast determination protein 1) induces transcription of [this gene product] [ExTRI, GEREDB, Pavlidis2021; PMID 16797743, 18078839, 19729026, 25091331]
2. SOX9 (Transcription factor SOX-9) represses transcription of [this gene product] [ExTRI, GEREDB, NTNU.Curated, Pavlidis2021; PMID 19729026, 25091331]
3. GATA4 (Transcription factor GATA-4) induces transcription of [this gene product] [Pavlidis2021; PMID 25091331]
4. MEF2C (Myocyte-specific enhancer factor 2C) induces transcription of [this gene product] [Pavlidis2021; PMID 25091331]
5. MYOCD (Myocardin) induces transcription of [this gene product] [Pavlidis2021; PMID 25091331]
6. MYOG (Myogenin) induces transcription of [this gene product] [Pavlidis2021; PMID 25091331]
7. NKX2-5 (Homeobox protein Nkx-2.5) induces transcription of [this gene product] [Pavlidis2021; PMID 25091331]
8. SMAD3 (SMAD family member 3) induces transcription of [this gene product] [ExTRI, GEREDB, NTNU.Curated; PMID 19729026]
9. SMARCD3 (SWI/SNF-related matrix-associated actin-dependent regulator of chromatin subfamily D member 3) induces transcription of [this gene product] [Pavlidis2021; PMID 25091331]
10. Binding partners, no direction known: SGCD [HPRD, MPPI; PMID 9864373]; SGTA [HINT, HuRI, IntAct; PMID 25910212, 26871637, 21516116, 25416956, 32296183]

Intercellular roles and location: adhesion, cell surface, intracellular, matrix adhesion, plasma membrane, plasma membrane transmembrane, transmembrane, transmembrane predicted

Target: SGCA
Identifier: Q16586
Protein name: Alpha-sarcoglycan